Birc6: innate immunity interactions
Curated in InnateDB. Organism: Mus musculus.

Birc6 physically associates with Birc6 (physical association). anti tag coimmunoprecipitation, kidney cell line, PMID 15200957; coimmunoprecipitation, PMID 15200957
CASP3 physically interacts with Birc6 (physical interaction). anti tag coimmunoprecipitation, kidney cell line, PMID 15200957
CASP6 physically interacts with Birc6 (physical interaction). anti tag coimmunoprecipitation, kidney cell line, PMID 15200957
CASP9 physically interacts with Birc6 (physical interaction). anti tag coimmunoprecipitation, kidney cell line, PMID 15200957
Cleavage reaction involving CASP3 and Birc6 (cleavage; Birc6 as enzyme target, CASP3 as enzyme). protease assay, PMID 15200957
Cleavage reaction involving CASP6 and Birc6 (cleavage; Birc6 as enzyme target, CASP6 as enzyme). protease assay, PMID 15200957
Cleavage reaction involving CASP7 and Birc6 (cleavage; Birc6 as enzyme target, CASP7 as enzyme). protease assay, kidney cell line, PMID 15200957
Cleavage reaction involving CASP8 and Birc6 (cleavage; Birc6 as enzyme target, CASP8 as enzyme). protease assay, PMID 15200957
Cleavage reaction involving CASP9 and Birc6 (cleavage; Birc6 as enzyme target, CASP9 as enzyme). protease assay, PMID 15200957
DIABLO physically interacts with Birc6 (physical interaction). gst pull down, PMID 15200957
HTRA2 physically interacts with Birc6 (physical interaction). affinity chromatography technology, PMID 15200957
Ubiquitination reaction involving DIABLO and Birc6 (ubiquitination; Birc6 as enzyme, DIABLO as enzyme target). ubiquitination reaction, PMID 15200957